opn4xa (ZFIN:ZDB-GENE-110622-1)
Organism: Danio rerio
Type: Gene Ontology causal activity model

Annotated activities:
- opn4xa acts causally upstream of or within G protein-coupled receptor signaling pathway [direct assay: PMID 24678795]
- opn4xa has photoreceptor activity [direct assay: PMID 21833582]